bromoacetonitrile
Homo sapiens, Comparative Toxicogenomics Database, MeSH C000624721

Bromoacetonitrile results in increased expression of mRNA:
- GCLC, NFE2L2, NQO1, SRXN1 (PMID 35842135)
- HMOX1 (PMID 31755747)

Bromoacetonitrile results in decreased expression of mRNA:
- HMOX1 (PMID 31755747)

Bromoacetonitrile results in increased expression of protein:
- NFE2L2 (PMID 35842135)

Interactions in context:
- NFE2L2 protein affects the susceptibility to bromoacetonitrile (PMID 35842135)

Effects on cell and tissue processes:
- bromoacetonitrile results in decreased cellular metabolic process, in HaCaT Cells (PMID 35842135)
- NFE2L2 protein affects the reaction [bromoacetonitrile results in decreased cellular metabolic process], in HaCaT Cells (PMID 35842135)
- bromoacetonitrile affects glutathione metabolic process, in HaCaT Cells (PMID 35842135)
- [bromoacetonitrile affects glutathione metabolic process] which results in increased abundance of Glutathione, in HaCaT Cells (PMID 35842135)
- bromoacetonitrile affects reactive oxygen species metabolic process, in HaCaT Cells, Intracellular Space (PMID 35842135)
- [bromoacetonitrile affects reactive oxygen species metabolic process] which affects the abundance of Reactive Oxygen Species, in HaCaT Cells, Intracellular Space (PMID 35842135)
